# References for The Channel-forming Colicin V (Colicin V) Family (TC 1.C.31)

Boubezari, M.T., T. Idoui, R. Hammami, B. Fernandez, A. Gomaa, and I. Fliss. (2018). Bacteriocinogenic properties of Escherichia coli P2C isolated from pig gastrointestinal tract: purification and characterization of microcin V. Arch. Microbiol. 200: 771-782.
Gérard, F., N. Pradel, and L.-F. Wu. (2005). Bactericidal activity of Colicin V is mediated by an inner membrane protein, SdaC, of Escherichia coli. J. Bacteriol. 187: 1945-1950.
Gilson, L., H.K. Mahanty and R. Kolter (1990). Genetic analysis of an MDR-like export system: the secretion of colicin V. EMBO J. 9: 3875-94.
Sablé, S., M. Duarte, D. Bravo, I. Lanneluc, A.M. Pons, G. Cottenceau, and F. Moreno. (2003). Wild-type Escherichia coli producing microcins B17, D93, J25, and L; cloning of genes for microcin L production and immunity. Can. J. Microbiol. 49: 357-361.